Pathway figure: Toll-like receptors (TLRs) in Lamellibrachia luymesi
Paper: Genomic adaptations to chemosymbiosis in the deep-sea seep-dwelling tubeworm Lamellibrachia luymesi. Yuanning Li, et al. BMC Biol. 2019;17:91. PMC6862839, F4
Possible Homo sapiens genes, matched automatically to the figure's text: MYD88, IRAK1, IRAK4

Caption: Toll-like receptors (TLRs) in Lamellibrachia luymesi. a Putative TLR4-like pathway likely essential for immunity and response to symbionts and pathogens. AP, alkaline phosphatase; LPS, lipopolysaccharide. b Toll-like receptor gene tree from selected lophotrochozoan genomes and human reconstructed using IQtree with 1000 ultrafast bootstraps. All internal nodes possess ≥ 95% bootstrap support
